# glycine:NAD+ 2-oxidoreductase (tetrahydrofolate-methylene-adding)
KEGG reaction R01221
Also called: glycine cleavage system

## Equation
Glycine + Tetrahydrofolate + NAD+ <=> 5,10-Methylenetetrahydrofolate + Ammonia + CO2 + NADH + H+

## Compounds
NAD+ (C00003, C21H28N7O14P2)
NADH (C00004, C21H29N7O14P2)
CO2 (C00011, CO2)
Ammonia (C00014, NH3)
Glycine (C00037, C2H5NO2)
H+ (C00080, H)
Tetrahydrofolate (C00101, C19H23N7O6)
5,10-Methylenetetrahydrofolate (C00143, C20H23N7O6)

## Substrate-product pairs
NAD+ / NADH (RC00001)
Tetrahydrofolate / 5,10-Methylenetetrahydrofolate (RC00022)
Ammonia / Glycine (RC02834)

## Pathways
Glyoxylate and dicarboxylate metabolism (map00630)
Metabolic pathways (map01100)
Biosynthesis of secondary metabolites (map01110)
Carbon metabolism (map01200)

## Modules
Photorespiration (M00532)
Glycine cleavage system (M00621)

## Enzymes
glycine cleavage system (EC 1.4.1.27)

## Orthologs
glycine cleavage system P protein (glycine dehydrogenase) (GLDC, gcvP, K00281): human GLDC; budding yeast GCV2; Arabidopsis GLDP2, GLDP1; E. coli gcvP
glycine cleavage system P protein (glycine dehydrogenase) subunit 1 (gcvPA, K00282)
glycine cleavage system P protein (glycine dehydrogenase) subunit 2 (gcvPB, K00283)
dihydrolipoyl dehydrogenase (DLD, lpd, K00382): human DLD; budding yeast LPD1; Arabidopsis mtLPD1, LPD1, mtLPD2, AT4G16155; E. coli lpd
glycine cleavage system T protein (aminomethyltransferase) (gcvT, AMT, K00605): human AMT; budding yeast GCV1; Arabidopsis AT1G11860; E. coli gcvT
glycine cleavage system H protein (gcvH, GCSH, K02437): human 124908081, GCSH; budding yeast GCV3; Arabidopsis AT1G32470, AT2G35120, GDCH; E. coli gcvH

## Comment
multienzyme system
multi-step reaction (see R03425+R04125+R03815)

## Cross-references
RHEA: 27761
